Organism: Homo sapiens

Complexes listed under this subunit:
1. BTF3, RPL22, RPL4, NAA10, RPL35, RPL28, METAP1, RPL23A, RPL38, RPL19, [this subunit], NACA, Q6IBH6, NAA15 [PDB; PDB:9fq0]
2. NSA2, RPL35A, RPL7, RPL12, RPL9, RPL4, RPL3, RPL13A, RPL5, RPL21, RPL28, RPL14, EIF6, RPL23, RPL32, RPL11, RPL18A, [this subunit], RPL18, GNL2, RRS1, LLPH, GNL3, GTPBP4, CCDC86, RPF2, NLE1, RSL24D1, MRTO4 [PDB; PDB:8fl0]
3. HT_SC_Cluster11: SSU72L3, SSU72L6, CPSF4L, CPSF4, PRB1, PPP1CC, PPP1R2, PAPOLA, PPP1CA, PPP1CB, [this subunit], CPSF1, CSTF3, PPP1R7, FIP1L1, WDR82, RBBP6, ZC3H3, DNAAF1, SYMPK, PAPOLG, WDR33, DRC3, SSU72, PAPOLB, CPSF2, CPSF3 [Compleat]

Subunit: RPL6